ADGRG6-mediated signaling via G-alpha-i (inhibitory), inhibiting adenylate cyclase) following activation by 17alpha-hydroxyprogesterone (Human).
GO-CAM causal activity model. Organism: Homo sapiens.

Steps, upstream to downstream:
1. G protein-coupled receptor activity, enabled by ADGRG6 [direct assay: PMID 35394864]
   input: GNAI1 [PMID 35394864]
   occurs in: plasma membrane [PMID 24227709]
   part of: adenylate cyclase-inhibiting G protein-coupled receptor signaling pathway [PMID 35394864]
   small-molecule activator (+): 17alpha-hydroxyprogesterone
   directly positively regulates (+) step 2 (GNAI1 G protein activity) [direct assay: PMID 37963465]
2. G protein activity, enabled by GNAI1 [direct assay: PMID 33762731]
   occurs in: cytoplasmic side of plasma membrane [PMID 17635935]
   part of: adenylate cyclase-inhibiting G protein-coupled receptor signaling pathway [PMID 34239069]
   directly negatively regulates (-) step 3 (ADCY6 adenylate cyclase activity) [sequence similarity: GO_REF:0000024]
3. adenylate cyclase activity, enabled by ADCY6 [direct assay: PMID 17916776, PMID 23842570]
   output: 3',5'-cyclic AMP [PMID 17916776, PMID 23842570]
   part of: adenylate cyclase-inhibiting G protein-coupled receptor signaling pathway [GO_REF:0000024]

Gene products: ADCY6, ADGRG6, GNAI1